Organism: Thioalkalivibrio sulfidiphilus (strain HL-EbGR7)

Sub-pathway: chorismate from D-erythrose 4-phosphate and phosphoenolpyruvate
Step 2 of 7: 3-dehydroquinate synthase, gene aroB (Tgr7_3030), UniProt B8GPV3, EC 4.2.3.4
  7-phospho-2-dehydro-3-deoxy-D-arabino-heptonate = 3-dehydroquinate + phosphate [RHEA:21968]
  Cofactors: Co(2+), Zn(2+), NAD(+)
  Location: Cytoplasm
  Function: Catalyzes the conversion of 3-deoxy-D-arabino-heptulosonate 7-phosphate (DAHP) to dehydroquinate (DHQ).
  Evidence for the pathway: by sequence model
Step 3 of 7: 3-dehydroquinate dehydratase, gene aroQ (Tgr7_0370), UniProt B8GUV7, EC 4.2.1.10
  3-dehydroquinate = 3-dehydroshikimate + H2O [RHEA:21096]
  Evidence for the pathway: by sequence model
Step 4 of 7: Shikimate dehydrogenase (NADP(+)), gene aroE (Tgr7_0119), UniProt B8GTG2, EC 1.1.1.25
  shikimate + NADP(+) = 3-dehydroshikimate + NADPH + H(+) [RHEA:17737]
  Function: Involved in the biosynthesis of the chorismate, which leads to the biosynthesis of aromatic amino acids. Catalyzes the reversible NADPH linked reduction of 3-dehydroshikimate (DHSA) to yield shikimate (SA).
  Evidence for the pathway: by sequence model
Step 5 of 7: Shikimate kinase, gene aroK (Tgr7_3029), UniProt B8GPV2, EC 2.7.1.71
  shikimate + ATP = 3-phosphoshikimate + ADP + H(+) [RHEA:13121]
  Cofactors: Mg(2+)
  Location: Cytoplasm
  Evidence for the pathway: by sequence model

Pathway: chorismate biosynthesis (metabolic intermediate biosynthesis) in Thioalkalivibrio sulfidiphilus (strain HL-EbGR7).
